GRM4 (Homo sapiens): relations recorded in Comparative Toxicogenomics Database
Gene-to-gene relations here were derived automatically, often by joining two papers through a shared chemical. They need not mean that one gene acts on the other.

GRM4 is affected by Aflatoxin B2 alpha [PMID 30157460]; Atropine [PMID 18171729]; CGP 52608 [PMID 28238834]; Nor-9-carboxy-delta9-THC [PMID 30521419]; PhIP [PMID 20816883]; Resveratrol [PMID 23557933]; S-(1,2-dichlorovinyl)-L-cysteine [PMID 35811015]; Tropicamide [PMID 18171729]; afimoxifene [PMID 23373633]; aldehyde [PMID 25014914]; antimycin A [PMID 33512557]; atrazine [PMID 22378314]; benzo[a]pyrene [PMID 27901495, 30157460]; benzo[e]pyrene [PMID 30157460]; bisphenol A [PMID 31601247]; butanal [PMID 26079696]; carbachol [PMID 18171729]; deguelin [PMID 33512557]; fenpyroximate [PMID 33512557]; lipopolysaccharide [PMID 35811015]; methapyrilene [PMID 30157460]; pentanal [PMID 26079696]; picoxystrobin [PMID 33512557]; propanal [PMID 26079696]; pyrimidifen [PMID 33512557].
GRM4 is affected by rotenone [PMID 33512557]; scopolamine [PMID 18171729]; tebufenpyrad [PMID 33512557]; thifluzamide [PMID 33512557]; valproic acid [PMID 29154799].
GRM4 is in a complex with KCNJ3; RORA.